MNXR109545: 3,6-dichloro-cis-1,2-dihydroxycyclohexa-3,5-diene:NAD+ oxidoreductase

Reaction: NADH + 2 H(+) + 3,6-dichlorocatechol = 3,6-dichloro-cis-cyclohexa-3,5-diene-1,2-diol + NAD(+)
Mass and charge balanced.
Compounds:
- NADH (MNXM10; chebi:57945), C21H27N7O14P2, charge -2, SMILES NC(=O)C1=CN([C@@H]2O[C@H](COP(=O)([O-])OP(=O)([O-])OC[C@H]3O[C@@H](N4C=NC5=C4N=CN=C5N)[C@H](O)[C@@H]3O)[C@@H](O)[C@H]2O)C=CC1
- H(+) (MNXM1; mnx:PROTON), H, charge 1, SMILES [H+]
- 3,6-dichlorocatechol (MNXM5500; chebi:77767), C6H3Cl2O2, charge -1, SMILES [O-]C1=C(O)C(Cl)=CC=C1Cl
- 3,6-dichloro-cis-cyclohexa-3,5-diene-1,2-diol (MNXM36140; chebi:28957), C6H6Cl2O2, charge 0, SMILES O[C@@H]1C(Cl)=CC=C(Cl)[C@@H]1O
- NAD(+) (MNXM8; chebi:57540), C21H26N7O14P2, charge -1, SMILES NC(=O)C1=CC=C[N+]([C@@H]2O[C@H](COP(=O)([O-])OP(=O)([O-])OC[C@H]3O[C@@H](N4C=NC5=C4N=CN=C5N)[C@H](O)[C@@H]3O)[C@@H](O)[C@H]2O)=C1
EC numbers: 1.3.1.-; 1.3.1.119 (chlorobenzene dihydrodiol dehydrogenase)

The same reaction in each source database:
- KEGG R05397 (3,6-dichloro-cis-1,2-dihydroxycyclohexa-3,5-diene:NAD+ oxidoreductase): 3,6-Dichloro-cis-1,2-dihydroxycyclohexa-3,5-diene + NAD+ <=> 3,6-Dichlorocatechol + NADH + H+
- MetaCyc CHLOROBENDDH-RXN: (1R,2S)-3,6-dichlorocyclohexa-3,5-diene-1,2-diol + NAD+ => 3,6-dichlorocatechol + NADH + H+
- ModelSEED rxn03698 (R05397): NAD + 3,6-Dichloro-cis-1,2-dihydroxycyclohexa-3,5-diene = NADH + H+ + 3,6-Dichlorocatechol
